Candidate Homo sapiens genes, from OCR of the figure and alias matching: ATG5, ATG12, ATG13, ULK1, ATG101, MTOR, ATG14, ATG3

Caption: Steps of autophagy pathway activation. The biogenesis of autophagosomes requires the ordered intervention of autophagy-regulated (ATG) proteins that act on different modules. Some of these modules are shown on the figure, including the ULK1complex (ULK1/ATG13/FIP200/ATG101) and PI3K complex (Beclin 1/ATG14/calss III PI3K) in the initiation of phagophore formation. During starvation or rapamycin treatment, mTOR is inhibited, leading to ULK1 dephosphorylation and activation of autophagy. Then, the phagophore nucleation is mediated by a complex involving PI3K. (a) The elongation of phagophore is mediated by two ubiquitin-like conjugation systems that together promote the assembly of the ATG12/ATG5/ATG16L complex and the processing of LC3. This molecule is cleaved by the protease ATG4 to generate LC3-I, which is then activated by ATG7, transferred to ATG3 (a second E2 ubiquitin-like enzyme) and conjugated to PE. The lipidated form of LC3-I (LC3-II) is attached to both faces of the phagophore membrane. This step is characterized by membrane bending and increase in size of the phagophore through addition of membrane, which incorporate cytoplasmic components, such as mithocondria, ER, macromolecules, etc. (b) The elongation step ended off with closure of the autophagosome. In the maturation step, fusion of autophagosomes with lysosomes is required for the formation of autolysomes where the substrates are degraded.
Paper: Autophagy in inflammation, infection, neurodegeneration and cancer. Daniela S. Arroyo, et al. Int Immunopharmacol. ;18(1):55-65. PMC3903161, Fig. 1
Pathway figure: Steps of autophagy pathway activation
